PCB 180 (part 12 of 17)
Mus musculus, Comparative Toxicogenomics Database, MeSH C410127

- [2,4,4'-trichlorobiphenyl co-treated with 2,5,2',5'-tetrachlorobiphenyl co-treated with 2,4,5,2',5'-pentachlorobiphenyl co-treated with 2,2',3',4,4',5-hexachlorobiphenyl co-treated with 2,4,5,2',4',5'-hexachlorobiphenyl co-treated with PCB 180] results in increased expression of PHF20L1 mRNA (PMID 25510870)
- [2,4,4'-trichlorobiphenyl co-treated with 2,5,2',5'-tetrachlorobiphenyl co-treated with 2,4,5,2',5'-pentachlorobiphenyl co-treated with 2,2',3',4,4',5-hexachlorobiphenyl co-treated with 2,4,5,2',4',5'-hexachlorobiphenyl co-treated with PCB 180] results in increased expression of PHF6 mRNA (PMID 25510870)
- [2,4,4'-trichlorobiphenyl co-treated with 2,5,2',5'-tetrachlorobiphenyl co-treated with 2,4,5,2',5'-pentachlorobiphenyl co-treated with 2,2',3',4,4',5-hexachlorobiphenyl co-treated with 2,4,5,2',4',5'-hexachlorobiphenyl co-treated with PCB 180] results in increased expression of PHIP mRNA (PMID 25510870)
- [2,4,4'-trichlorobiphenyl co-treated with 2,5,2',5'-tetrachlorobiphenyl co-treated with 2,4,5,2',5'-pentachlorobiphenyl co-treated with 2,2',3',4,4',5-hexachlorobiphenyl co-treated with 2,4,5,2',4',5'-hexachlorobiphenyl co-treated with PCB 180] results in decreased expression of PHLDB3 mRNA (PMID 25510870)
- [2,4,4'-trichlorobiphenyl co-treated with 2,5,2',5'-tetrachlorobiphenyl co-treated with 2,4,5,2',5'-pentachlorobiphenyl co-treated with 2,2',3',4,4',5-hexachlorobiphenyl co-treated with 2,4,5,2',4',5'-hexachlorobiphenyl co-treated with PCB 180] results in increased expression of PHXR4 mRNA (PMID 25510870)
- [2,4,4'-trichlorobiphenyl co-treated with 2,5,2',5'-tetrachlorobiphenyl co-treated with 2,4,5,2',5'-pentachlorobiphenyl co-treated with 2,2',3',4,4',5-hexachlorobiphenyl co-treated with 2,4,5,2',4',5'-hexachlorobiphenyl co-treated with PCB 180] results in decreased expression of PHYHIP mRNA (PMID 25510870)
- [2,4,4'-trichlorobiphenyl co-treated with 2,5,2',5'-tetrachlorobiphenyl co-treated with 2,4,5,2',5'-pentachlorobiphenyl co-treated with 2,2',3',4,4',5-hexachlorobiphenyl co-treated with 2,4,5,2',4',5'-hexachlorobiphenyl co-treated with PCB 180] results in increased expression of PIDD1 mRNA (PMID 25510870)
- [2,4,4'-trichlorobiphenyl co-treated with 2,5,2',5'-tetrachlorobiphenyl co-treated with 2,4,5,2',5'-pentachlorobiphenyl co-treated with 2,2',3',4,4',5-hexachlorobiphenyl co-treated with 2,4,5,2',4',5'-hexachlorobiphenyl co-treated with PCB 180] results in increased expression of PIK3CG mRNA (PMID 25510870)
- [2,4,4'-trichlorobiphenyl co-treated with 2,5,2',5'-tetrachlorobiphenyl co-treated with 2,4,5,2',5'-pentachlorobiphenyl co-treated with 2,2',3',4,4',5-hexachlorobiphenyl co-treated with 2,4,5,2',4',5'-hexachlorobiphenyl co-treated with PCB 180] results in decreased expression of PILRB2 mRNA (PMID 25510870)
- [2,4,4'-trichlorobiphenyl co-treated with 2,5,2',5'-tetrachlorobiphenyl co-treated with 2,4,5,2',5'-pentachlorobiphenyl co-treated with 2,2',3',4,4',5-hexachlorobiphenyl co-treated with 2,4,5,2',4',5'-hexachlorobiphenyl co-treated with PCB 180] results in increased expression of PIMREG mRNA (PMID 25510870)
- [2,4,4'-trichlorobiphenyl co-treated with 2,5,2',5'-tetrachlorobiphenyl co-treated with 2,4,5,2',5'-pentachlorobiphenyl co-treated with 2,2',3',4,4',5-hexachlorobiphenyl co-treated with 2,4,5,2',4',5'-hexachlorobiphenyl co-treated with PCB 180] results in decreased expression of PIP5K1C mRNA (PMID 25510870)
- [2,4,4'-trichlorobiphenyl co-treated with 2,5,2',5'-tetrachlorobiphenyl co-treated with 2,4,5,2',5'-pentachlorobiphenyl co-treated with 2,2',3',4,4',5-hexachlorobiphenyl co-treated with 2,4,5,2',4',5'-hexachlorobiphenyl co-treated with PCB 180] results in increased expression of PIRA7 mRNA (PMID 25510870)
- [2,4,4'-trichlorobiphenyl co-treated with 2,5,2',5'-tetrachlorobiphenyl co-treated with 2,4,5,2',5'-pentachlorobiphenyl co-treated with 2,2',3',4,4',5-hexachlorobiphenyl co-treated with 2,4,5,2',4',5'-hexachlorobiphenyl co-treated with PCB 180] results in decreased expression of PITPNM1 mRNA (PMID 25510870)
- [2,4,4'-trichlorobiphenyl co-treated with 2,5,2',5'-tetrachlorobiphenyl co-treated with 2,4,5,2',5'-pentachlorobiphenyl co-treated with 2,2',3',4,4',5-hexachlorobiphenyl co-treated with 2,4,5,2',4',5'-hexachlorobiphenyl co-treated with PCB 180] results in increased expression of PJVK mRNA (PMID 25510870)
- [2,4,4'-trichlorobiphenyl co-treated with 2,5,2',5'-tetrachlorobiphenyl co-treated with 2,4,5,2',5'-pentachlorobiphenyl co-treated with 2,2',3',4,4',5-hexachlorobiphenyl co-treated with 2,4,5,2',4',5'-hexachlorobiphenyl co-treated with PCB 180] results in decreased expression of PLA2G2E mRNA (PMID 25510870)
- [2,4,4'-trichlorobiphenyl co-treated with 2,5,2',5'-tetrachlorobiphenyl co-treated with 2,4,5,2',5'-pentachlorobiphenyl co-treated with 2,2',3',4,4',5-hexachlorobiphenyl co-treated with 2,4,5,2',4',5'-hexachlorobiphenyl co-treated with PCB 180] results in increased expression of PLAGL1 mRNA (PMID 25510870)
- [2,4,4'-trichlorobiphenyl co-treated with 2,5,2',5'-tetrachlorobiphenyl co-treated with 2,4,5,2',5'-pentachlorobiphenyl co-treated with 2,2',3',4,4',5-hexachlorobiphenyl co-treated with 2,4,5,2',4',5'-hexachlorobiphenyl co-treated with PCB 180] results in decreased expression of PLCB4 mRNA (PMID 25510870)
- [2,4,4'-trichlorobiphenyl co-treated with 2,5,2',5'-tetrachlorobiphenyl co-treated with 2,4,5,2',5'-pentachlorobiphenyl co-treated with 2,2',3',4,4',5-hexachlorobiphenyl co-treated with 2,4,5,2',4',5'-hexachlorobiphenyl co-treated with PCB 180] results in decreased expression of PLCD3 mRNA (PMID 25510870)
- [2,4,4'-trichlorobiphenyl co-treated with 2,5,2',5'-tetrachlorobiphenyl co-treated with 2,4,5,2',5'-pentachlorobiphenyl co-treated with 2,2',3',4,4',5-hexachlorobiphenyl co-treated with 2,4,5,2',4',5'-hexachlorobiphenyl co-treated with PCB 180] results in increased expression of PLCG1 mRNA (PMID 25510870)
- [2,4,4'-trichlorobiphenyl co-treated with 2,5,2',5'-tetrachlorobiphenyl co-treated with 2,4,5,2',5'-pentachlorobiphenyl co-treated with 2,2',3',4,4',5-hexachlorobiphenyl co-treated with 2,4,5,2',4',5'-hexachlorobiphenyl co-treated with PCB 180] results in decreased expression of PLCH2 mRNA (PMID 25510870)
- [2,4,4'-trichlorobiphenyl co-treated with 2,5,2',5'-tetrachlorobiphenyl co-treated with 2,4,5,2',5'-pentachlorobiphenyl co-treated with 2,2',3',4,4',5-hexachlorobiphenyl co-treated with 2,4,5,2',4',5'-hexachlorobiphenyl co-treated with PCB 180] results in decreased expression of PLCXD3 mRNA (PMID 25510870)
- [2,4,4'-trichlorobiphenyl co-treated with 2,5,2',5'-tetrachlorobiphenyl co-treated with 2,4,5,2',5'-pentachlorobiphenyl co-treated with 2,2',3',4,4',5-hexachlorobiphenyl co-treated with 2,4,5,2',4',5'-hexachlorobiphenyl co-treated with PCB 180] results in decreased expression of PLEKHA1 mRNA (PMID 25510870)
- [2,4,4'-trichlorobiphenyl co-treated with 2,5,2',5'-tetrachlorobiphenyl co-treated with 2,4,5,2',5'-pentachlorobiphenyl co-treated with 2,2',3',4,4',5-hexachlorobiphenyl co-treated with 2,4,5,2',4',5'-hexachlorobiphenyl co-treated with PCB 180] results in increased expression of PLEKHA6 mRNA (PMID 25510870)
- [2,4,4'-trichlorobiphenyl co-treated with 2,5,2',5'-tetrachlorobiphenyl co-treated with 2,4,5,2',5'-pentachlorobiphenyl co-treated with 2,2',3',4,4',5-hexachlorobiphenyl co-treated with 2,4,5,2',4',5'-hexachlorobiphenyl co-treated with PCB 180] results in decreased expression of PLEKHB1 mRNA (PMID 25510870)
- [2,4,4'-trichlorobiphenyl co-treated with 2,5,2',5'-tetrachlorobiphenyl co-treated with 2,4,5,2',5'-pentachlorobiphenyl co-treated with 2,2',3',4,4',5-hexachlorobiphenyl co-treated with 2,4,5,2',4',5'-hexachlorobiphenyl co-treated with PCB 180] results in decreased expression of PLEKHD1 mRNA (PMID 25510870)
- [2,4,4'-trichlorobiphenyl co-treated with 2,5,2',5'-tetrachlorobiphenyl co-treated with 2,4,5,2',5'-pentachlorobiphenyl co-treated with 2,2',3',4,4',5-hexachlorobiphenyl co-treated with 2,4,5,2',4',5'-hexachlorobiphenyl co-treated with PCB 180] results in decreased expression of PLEKHG6 mRNA (PMID 25510870)
- [2,4,4'-trichlorobiphenyl co-treated with 2,5,2',5'-tetrachlorobiphenyl co-treated with 2,4,5,2',5'-pentachlorobiphenyl co-treated with 2,2',3',4,4',5-hexachlorobiphenyl co-treated with 2,4,5,2',4',5'-hexachlorobiphenyl co-treated with PCB 180] results in increased expression of PLK1 mRNA (PMID 25510870)
- [2,4,4'-trichlorobiphenyl co-treated with 2,5,2',5'-tetrachlorobiphenyl co-treated with 2,4,5,2',5'-pentachlorobiphenyl co-treated with 2,2',3',4,4',5-hexachlorobiphenyl co-treated with 2,4,5,2',4',5'-hexachlorobiphenyl co-treated with PCB 180] results in decreased expression of PLN mRNA (PMID 25510870)
- [2,4,4'-trichlorobiphenyl co-treated with 2,5,2',5'-tetrachlorobiphenyl co-treated with 2,4,5,2',5'-pentachlorobiphenyl co-treated with 2,2',3',4,4',5-hexachlorobiphenyl co-treated with 2,4,5,2',4',5'-hexachlorobiphenyl co-treated with PCB 180] results in increased expression of PLPBP mRNA (PMID 25510870)
- [2,4,4'-trichlorobiphenyl co-treated with 2,5,2',5'-tetrachlorobiphenyl co-treated with 2,4,5,2',5'-pentachlorobiphenyl co-treated with 2,2',3',4,4',5-hexachlorobiphenyl co-treated with 2,4,5,2',4',5'-hexachlorobiphenyl co-treated with PCB 180] results in increased expression of PLPPR1 mRNA (PMID 25510870)
- [2,4,4'-trichlorobiphenyl co-treated with 2,5,2',5'-tetrachlorobiphenyl co-treated with 2,4,5,2',5'-pentachlorobiphenyl co-treated with 2,2',3',4,4',5-hexachlorobiphenyl co-treated with 2,4,5,2',4',5'-hexachlorobiphenyl co-treated with PCB 180] results in increased expression of PLPPR3 mRNA (PMID 25510870)
- [2,4,4'-trichlorobiphenyl co-treated with 2,5,2',5'-tetrachlorobiphenyl co-treated with 2,4,5,2',5'-pentachlorobiphenyl co-treated with 2,2',3',4,4',5-hexachlorobiphenyl co-treated with 2,4,5,2',4',5'-hexachlorobiphenyl co-treated with PCB 180] results in increased expression of PLXNA2 mRNA (PMID 25510870)
- [2,4,4'-trichlorobiphenyl co-treated with 2,5,2',5'-tetrachlorobiphenyl co-treated with 2,4,5,2',5'-pentachlorobiphenyl co-treated with 2,2',3',4,4',5-hexachlorobiphenyl co-treated with 2,4,5,2',4',5'-hexachlorobiphenyl co-treated with PCB 180] results in increased expression of PLXNA3 mRNA (PMID 25510870)
- [2,4,4'-trichlorobiphenyl co-treated with 2,5,2',5'-tetrachlorobiphenyl co-treated with 2,4,5,2',5'-pentachlorobiphenyl co-treated with 2,2',3',4,4',5-hexachlorobiphenyl co-treated with 2,4,5,2',4',5'-hexachlorobiphenyl co-treated with PCB 180] results in decreased expression of PLXNA4OS1 mRNA (PMID 25510870)
- [2,4,4'-trichlorobiphenyl co-treated with 2,5,2',5'-tetrachlorobiphenyl co-treated with 2,4,5,2',5'-pentachlorobiphenyl co-treated with 2,2',3',4,4',5-hexachlorobiphenyl co-treated with 2,4,5,2',4',5'-hexachlorobiphenyl co-treated with PCB 180] results in increased expression of PLXNC1 mRNA (PMID 25510870)
- [2,4,4'-trichlorobiphenyl co-treated with 2,5,2',5'-tetrachlorobiphenyl co-treated with 2,4,5,2',5'-pentachlorobiphenyl co-treated with 2,2',3',4,4',5-hexachlorobiphenyl co-treated with 2,4,5,2',4',5'-hexachlorobiphenyl co-treated with PCB 180] results in decreased expression of PNCK mRNA (PMID 25510870)
- [2,4,4'-trichlorobiphenyl co-treated with 2,5,2',5'-tetrachlorobiphenyl co-treated with 2,4,5,2',5'-pentachlorobiphenyl co-treated with 2,2',3',4,4',5-hexachlorobiphenyl co-treated with 2,4,5,2',4',5'-hexachlorobiphenyl co-treated with PCB 180] results in increased expression of PNISR mRNA (PMID 25510870)
- [2,4,4'-trichlorobiphenyl co-treated with 2,5,2',5'-tetrachlorobiphenyl co-treated with 2,4,5,2',5'-pentachlorobiphenyl co-treated with 2,2',3',4,4',5-hexachlorobiphenyl co-treated with 2,4,5,2',4',5'-hexachlorobiphenyl co-treated with PCB 180] results in increased expression of PNLIP mRNA (PMID 25510870)
- [2,4,4'-trichlorobiphenyl co-treated with 2,5,2',5'-tetrachlorobiphenyl co-treated with 2,4,5,2',5'-pentachlorobiphenyl co-treated with 2,2',3',4,4',5-hexachlorobiphenyl co-treated with 2,4,5,2',4',5'-hexachlorobiphenyl co-treated with PCB 180] results in decreased expression of PNPLA5 mRNA (PMID 25510870)
- [2,4,4'-trichlorobiphenyl co-treated with 2,5,2',5'-tetrachlorobiphenyl co-treated with 2,4,5,2',5'-pentachlorobiphenyl co-treated with 2,2',3',4,4',5-hexachlorobiphenyl co-treated with 2,4,5,2',4',5'-hexachlorobiphenyl co-treated with PCB 180] results in increased expression of POLA1 mRNA (PMID 25510870)
- [2,4,4'-trichlorobiphenyl co-treated with 2,5,2',5'-tetrachlorobiphenyl co-treated with 2,4,5,2',5'-pentachlorobiphenyl co-treated with 2,2',3',4,4',5-hexachlorobiphenyl co-treated with 2,4,5,2',4',5'-hexachlorobiphenyl co-treated with PCB 180] results in increased expression of POLA2 mRNA (PMID 25510870)
- [2,4,4'-trichlorobiphenyl co-treated with 2,5,2',5'-tetrachlorobiphenyl co-treated with 2,4,5,2',5'-pentachlorobiphenyl co-treated with 2,2',3',4,4',5-hexachlorobiphenyl co-treated with 2,4,5,2',4',5'-hexachlorobiphenyl co-treated with PCB 180] results in increased expression of POLE mRNA (PMID 25510870)
- [2,4,4'-trichlorobiphenyl co-treated with 2,5,2',5'-tetrachlorobiphenyl co-treated with 2,4,5,2',5'-pentachlorobiphenyl co-treated with 2,2',3',4,4',5-hexachlorobiphenyl co-treated with 2,4,5,2',4',5'-hexachlorobiphenyl co-treated with PCB 180] results in increased expression of POLE2 mRNA (PMID 25510870)
- [2,4,4'-trichlorobiphenyl co-treated with 2,5,2',5'-tetrachlorobiphenyl co-treated with 2,4,5,2',5'-pentachlorobiphenyl co-treated with 2,2',3',4,4',5-hexachlorobiphenyl co-treated with 2,4,5,2',4',5'-hexachlorobiphenyl co-treated with PCB 180] results in increased expression of POLQ mRNA (PMID 25510870)
- [2,4,4'-trichlorobiphenyl co-treated with 2,5,2',5'-tetrachlorobiphenyl co-treated with 2,4,5,2',5'-pentachlorobiphenyl co-treated with 2,2',3',4,4',5-hexachlorobiphenyl co-treated with 2,4,5,2',4',5'-hexachlorobiphenyl co-treated with PCB 180] results in increased expression of POLR1A mRNA (PMID 25510870)
- [2,4,4'-trichlorobiphenyl co-treated with 2,5,2',5'-tetrachlorobiphenyl co-treated with 2,4,5,2',5'-pentachlorobiphenyl co-treated with 2,2',3',4,4',5-hexachlorobiphenyl co-treated with 2,4,5,2',4',5'-hexachlorobiphenyl co-treated with PCB 180] results in decreased expression of POM121L2 mRNA (PMID 25510870)
- [2,4,4'-trichlorobiphenyl co-treated with 2,5,2',5'-tetrachlorobiphenyl co-treated with 2,4,5,2',5'-pentachlorobiphenyl co-treated with 2,2',3',4,4',5-hexachlorobiphenyl co-treated with 2,4,5,2',4',5'-hexachlorobiphenyl co-treated with PCB 180] results in increased expression of POPDC1 mRNA (PMID 25510870)
- [2,4,4'-trichlorobiphenyl co-treated with 2,5,2',5'-tetrachlorobiphenyl co-treated with 2,4,5,2',5'-pentachlorobiphenyl co-treated with 2,2',3',4,4',5-hexachlorobiphenyl co-treated with 2,4,5,2',4',5'-hexachlorobiphenyl co-treated with PCB 180] results in increased expression of POPDC3 mRNA (PMID 25510870)
- [2,4,4'-trichlorobiphenyl co-treated with 2,5,2',5'-tetrachlorobiphenyl co-treated with 2,4,5,2',5'-pentachlorobiphenyl co-treated with 2,2',3',4,4',5-hexachlorobiphenyl co-treated with 2,4,5,2',4',5'-hexachlorobiphenyl co-treated with PCB 180] results in increased expression of POU5F2 mRNA (PMID 25510870)
- [2,4,4'-trichlorobiphenyl co-treated with 2,5,2',5'-tetrachlorobiphenyl co-treated with 2,4,5,2',5'-pentachlorobiphenyl co-treated with 2,2',3',4,4',5-hexachlorobiphenyl co-treated with 2,4,5,2',4',5'-hexachlorobiphenyl co-treated with PCB 180] results in decreased expression of PPFIA3 mRNA (PMID 25510870)
- [2,4,4'-trichlorobiphenyl co-treated with 2,5,2',5'-tetrachlorobiphenyl co-treated with 2,4,5,2',5'-pentachlorobiphenyl co-treated with 2,2',3',4,4',5-hexachlorobiphenyl co-treated with 2,4,5,2',4',5'-hexachlorobiphenyl co-treated with PCB 180] results in decreased expression of PPFIA4 mRNA (PMID 25510870)
- [2,4,4'-trichlorobiphenyl co-treated with 2,5,2',5'-tetrachlorobiphenyl co-treated with 2,4,5,2',5'-pentachlorobiphenyl co-treated with 2,2',3',4,4',5-hexachlorobiphenyl co-treated with 2,4,5,2',4',5'-hexachlorobiphenyl co-treated with PCB 180] results in increased expression of PPM1E mRNA (PMID 25510870)
- [2,4,4'-trichlorobiphenyl co-treated with 2,5,2',5'-tetrachlorobiphenyl co-treated with 2,4,5,2',5'-pentachlorobiphenyl co-treated with 2,2',3',4,4',5-hexachlorobiphenyl co-treated with 2,4,5,2',4',5'-hexachlorobiphenyl co-treated with PCB 180] results in decreased expression of PPM1J mRNA (PMID 25510870)
- [2,4,4'-trichlorobiphenyl co-treated with 2,5,2',5'-tetrachlorobiphenyl co-treated with 2,4,5,2',5'-pentachlorobiphenyl co-treated with 2,2',3',4,4',5-hexachlorobiphenyl co-treated with 2,4,5,2',4',5'-hexachlorobiphenyl co-treated with PCB 180] results in increased expression of PPNR mRNA (PMID 25510870)
- [2,4,4'-trichlorobiphenyl co-treated with 2,5,2',5'-tetrachlorobiphenyl co-treated with 2,4,5,2',5'-pentachlorobiphenyl co-treated with 2,2',3',4,4',5-hexachlorobiphenyl co-treated with 2,4,5,2',4',5'-hexachlorobiphenyl co-treated with PCB 180] results in decreased expression of PPP1R1B mRNA (PMID 25510870)
- [2,4,4'-trichlorobiphenyl co-treated with 2,5,2',5'-tetrachlorobiphenyl co-treated with 2,4,5,2',5'-pentachlorobiphenyl co-treated with 2,2',3',4,4',5-hexachlorobiphenyl co-treated with 2,4,5,2',4',5'-hexachlorobiphenyl co-treated with PCB 180] results in decreased expression of PPP1R1C mRNA (PMID 25510870)
- [2,4,4'-trichlorobiphenyl co-treated with 2,5,2',5'-tetrachlorobiphenyl co-treated with 2,4,5,2',5'-pentachlorobiphenyl co-treated with 2,2',3',4,4',5-hexachlorobiphenyl co-treated with 2,4,5,2',4',5'-hexachlorobiphenyl co-treated with PCB 180] results in decreased expression of PPP1R3A mRNA (PMID 25510870)
- [2,4,4'-trichlorobiphenyl co-treated with 2,5,2',5'-tetrachlorobiphenyl co-treated with 2,4,5,2',5'-pentachlorobiphenyl co-treated with 2,2',3',4,4',5-hexachlorobiphenyl co-treated with 2,4,5,2',4',5'-hexachlorobiphenyl co-treated with PCB 180] results in increased expression of PPP2R2B mRNA (PMID 25510870)
- [2,4,4'-trichlorobiphenyl co-treated with 2,5,2',5'-tetrachlorobiphenyl co-treated with 2,4,5,2',5'-pentachlorobiphenyl co-treated with 2,2',3',4,4',5-hexachlorobiphenyl co-treated with 2,4,5,2',4',5'-hexachlorobiphenyl co-treated with PCB 180] results in decreased expression of PPTC7 mRNA (PMID 25510870)
- [2,4,4'-trichlorobiphenyl co-treated with 2,5,2',5'-tetrachlorobiphenyl co-treated with 2,4,5,2',5'-pentachlorobiphenyl co-treated with 2,2',3',4,4',5-hexachlorobiphenyl co-treated with 2,4,5,2',4',5'-hexachlorobiphenyl co-treated with PCB 180] results in increased expression of PRAMEL4 mRNA (PMID 25510870)
- [2,4,4'-trichlorobiphenyl co-treated with 2,5,2',5'-tetrachlorobiphenyl co-treated with 2,4,5,2',5'-pentachlorobiphenyl co-treated with 2,2',3',4,4',5-hexachlorobiphenyl co-treated with 2,4,5,2',4',5'-hexachlorobiphenyl co-treated with PCB 180] results in increased expression of PRAMEL48 mRNA (PMID 25510870)
- [2,4,4'-trichlorobiphenyl co-treated with 2,5,2',5'-tetrachlorobiphenyl co-treated with 2,4,5,2',5'-pentachlorobiphenyl co-treated with 2,2',3',4,4',5-hexachlorobiphenyl co-treated with 2,4,5,2',4',5'-hexachlorobiphenyl co-treated with PCB 180] results in increased expression of PRC1 mRNA (PMID 25510870)
- [2,4,4'-trichlorobiphenyl co-treated with 2,5,2',5'-tetrachlorobiphenyl co-treated with 2,4,5,2',5'-pentachlorobiphenyl co-treated with 2,2',3',4,4',5-hexachlorobiphenyl co-treated with 2,4,5,2',4',5'-hexachlorobiphenyl co-treated with PCB 180] results in increased expression of PRCP mRNA (PMID 25510870)
- [2,4,4'-trichlorobiphenyl co-treated with 2,5,2',5'-tetrachlorobiphenyl co-treated with 2,4,5,2',5'-pentachlorobiphenyl co-treated with 2,2',3',4,4',5-hexachlorobiphenyl co-treated with 2,4,5,2',4',5'-hexachlorobiphenyl co-treated with PCB 180] results in increased expression of PRDM13 mRNA (PMID 25510870)
- [2,4,4'-trichlorobiphenyl co-treated with 2,5,2',5'-tetrachlorobiphenyl co-treated with 2,4,5,2',5'-pentachlorobiphenyl co-treated with 2,2',3',4,4',5-hexachlorobiphenyl co-treated with 2,4,5,2',4',5'-hexachlorobiphenyl co-treated with PCB 180] results in increased expression of PRDM8 mRNA (PMID 25510870)
- [2,4,4'-trichlorobiphenyl co-treated with 2,5,2',5'-tetrachlorobiphenyl co-treated with 2,4,5,2',5'-pentachlorobiphenyl co-treated with 2,2',3',4,4',5-hexachlorobiphenyl co-treated with 2,4,5,2',4',5'-hexachlorobiphenyl co-treated with PCB 180] results in increased expression of PRDM9 mRNA (PMID 25510870)
- [2,4,4'-trichlorobiphenyl co-treated with 2,5,2',5'-tetrachlorobiphenyl co-treated with 2,4,5,2',5'-pentachlorobiphenyl co-treated with 2,2',3',4,4',5-hexachlorobiphenyl co-treated with 2,4,5,2',4',5'-hexachlorobiphenyl co-treated with PCB 180] results in increased expression of PRIM1 mRNA (PMID 25510870)
- [2,4,4'-trichlorobiphenyl co-treated with 2,5,2',5'-tetrachlorobiphenyl co-treated with 2,4,5,2',5'-pentachlorobiphenyl co-treated with 2,2',3',4,4',5-hexachlorobiphenyl co-treated with 2,4,5,2',4',5'-hexachlorobiphenyl co-treated with PCB 180] affects the expression of PRIM2 mRNA (PMID 25510870)
- [2,4,4'-trichlorobiphenyl co-treated with 2,5,2',5'-tetrachlorobiphenyl co-treated with 2,4,5,2',5'-pentachlorobiphenyl co-treated with 2,2',3',4,4',5-hexachlorobiphenyl co-treated with 2,4,5,2',4',5'-hexachlorobiphenyl co-treated with PCB 180] results in decreased expression of PRKCE mRNA (PMID 25510870)
- [2,4,4'-trichlorobiphenyl co-treated with 2,5,2',5'-tetrachlorobiphenyl co-treated with 2,4,5,2',5'-pentachlorobiphenyl co-treated with 2,2',3',4,4',5-hexachlorobiphenyl co-treated with 2,4,5,2',4',5'-hexachlorobiphenyl co-treated with PCB 180] results in increased expression of PRM1 mRNA (PMID 25510870)
- [2,4,4'-trichlorobiphenyl co-treated with 2,5,2',5'-tetrachlorobiphenyl co-treated with 2,4,5,2',5'-pentachlorobiphenyl co-treated with 2,2',3',4,4',5-hexachlorobiphenyl co-treated with 2,4,5,2',4',5'-hexachlorobiphenyl co-treated with PCB 180] results in decreased expression of PRMT8 mRNA (PMID 25510870)
- [2,4,4'-trichlorobiphenyl co-treated with 2,5,2',5'-tetrachlorobiphenyl co-treated with 2,4,5,2',5'-pentachlorobiphenyl co-treated with 2,2',3',4,4',5-hexachlorobiphenyl co-treated with 2,4,5,2',4',5'-hexachlorobiphenyl co-treated with PCB 180] results in decreased expression of PROCA1 mRNA (PMID 25510870)
- [2,4,4'-trichlorobiphenyl co-treated with 2,5,2',5'-tetrachlorobiphenyl co-treated with 2,4,5,2',5'-pentachlorobiphenyl co-treated with 2,2',3',4,4',5-hexachlorobiphenyl co-treated with 2,4,5,2',4',5'-hexachlorobiphenyl co-treated with PCB 180] results in increased expression of PROKR2 mRNA (PMID 25510870)
- [2,4,4'-trichlorobiphenyl co-treated with 2,5,2',5'-tetrachlorobiphenyl co-treated with 2,4,5,2',5'-pentachlorobiphenyl co-treated with 2,2',3',4,4',5-hexachlorobiphenyl co-treated with 2,4,5,2',4',5'-hexachlorobiphenyl co-treated with PCB 180] results in increased expression of PRPF31 mRNA (PMID 25510870)
- [2,4,4'-trichlorobiphenyl co-treated with 2,5,2',5'-tetrachlorobiphenyl co-treated with 2,4,5,2',5'-pentachlorobiphenyl co-treated with 2,2',3',4,4',5-hexachlorobiphenyl co-treated with 2,4,5,2',4',5'-hexachlorobiphenyl co-treated with PCB 180] results in increased expression of PRR11 mRNA (PMID 25510870)
- [2,4,4'-trichlorobiphenyl co-treated with 2,5,2',5'-tetrachlorobiphenyl co-treated with 2,4,5,2',5'-pentachlorobiphenyl co-treated with 2,2',3',4,4',5-hexachlorobiphenyl co-treated with 2,4,5,2',4',5'-hexachlorobiphenyl co-treated with PCB 180] results in decreased expression of PRR32 mRNA (PMID 25510870)
- [2,4,4'-trichlorobiphenyl co-treated with 2,5,2',5'-tetrachlorobiphenyl co-treated with 2,4,5,2',5'-pentachlorobiphenyl co-treated with 2,2',3',4,4',5-hexachlorobiphenyl co-treated with 2,4,5,2',4',5'-hexachlorobiphenyl co-treated with PCB 180] results in increased expression of PRRG3 mRNA (PMID 25510870)
- [2,4,4'-trichlorobiphenyl co-treated with 2,5,2',5'-tetrachlorobiphenyl co-treated with 2,4,5,2',5'-pentachlorobiphenyl co-treated with 2,2',3',4,4',5-hexachlorobiphenyl co-treated with 2,4,5,2',4',5'-hexachlorobiphenyl co-treated with PCB 180] results in decreased expression of PRSS23 mRNA (PMID 25510870)
- [2,4,4'-trichlorobiphenyl co-treated with 2,5,2',5'-tetrachlorobiphenyl co-treated with 2,4,5,2',5'-pentachlorobiphenyl co-treated with 2,2',3',4,4',5-hexachlorobiphenyl co-treated with 2,4,5,2',4',5'-hexachlorobiphenyl co-treated with PCB 180] results in decreased expression of PRSS8 mRNA (PMID 25510870)
- [2,4,4'-trichlorobiphenyl co-treated with 2,5,2',5'-tetrachlorobiphenyl co-treated with 2,4,5,2',5'-pentachlorobiphenyl co-treated with 2,2',3',4,4',5-hexachlorobiphenyl co-treated with 2,4,5,2',4',5'-hexachlorobiphenyl co-treated with PCB 180] results in increased expression of PRTG mRNA (PMID 25510870)
- [2,4,4'-trichlorobiphenyl co-treated with 2,5,2',5'-tetrachlorobiphenyl co-treated with 2,4,5,2',5'-pentachlorobiphenyl co-treated with 2,2',3',4,4',5-hexachlorobiphenyl co-treated with 2,4,5,2',4',5'-hexachlorobiphenyl co-treated with PCB 180] results in decreased expression of PRUNE2 mRNA (PMID 25510870)
- [2,4,4'-trichlorobiphenyl co-treated with 2,5,2',5'-tetrachlorobiphenyl co-treated with 2,4,5,2',5'-pentachlorobiphenyl co-treated with 2,2',3',4,4',5-hexachlorobiphenyl co-treated with 2,4,5,2',4',5'-hexachlorobiphenyl co-treated with PCB 180] results in increased expression of PRX mRNA (PMID 25510870)
- [2,4,4'-trichlorobiphenyl co-treated with 2,5,2',5'-tetrachlorobiphenyl co-treated with 2,4,5,2',5'-pentachlorobiphenyl co-treated with 2,2',3',4,4',5-hexachlorobiphenyl co-treated with 2,4,5,2',4',5'-hexachlorobiphenyl co-treated with PCB 180] results in decreased expression of PSD mRNA (PMID 25510870)
- [2,4,4'-trichlorobiphenyl co-treated with 2,5,2',5'-tetrachlorobiphenyl co-treated with 2,4,5,2',5'-pentachlorobiphenyl co-treated with 2,2',3',4,4',5-hexachlorobiphenyl co-treated with 2,4,5,2',4',5'-hexachlorobiphenyl co-treated with PCB 180] results in decreased expression of PSD3 mRNA (PMID 25510870)
- [2,4,4'-trichlorobiphenyl co-treated with 2,5,2',5'-tetrachlorobiphenyl co-treated with 2,4,5,2',5'-pentachlorobiphenyl co-treated with 2,2',3',4,4',5-hexachlorobiphenyl co-treated with 2,4,5,2',4',5'-hexachlorobiphenyl co-treated with PCB 180] results in decreased expression of PSG28 mRNA (PMID 25510870)
- [2,4,4'-trichlorobiphenyl co-treated with 2,5,2',5'-tetrachlorobiphenyl co-treated with 2,4,5,2',5'-pentachlorobiphenyl co-treated with 2,2',3',4,4',5-hexachlorobiphenyl co-treated with 2,4,5,2',4',5'-hexachlorobiphenyl co-treated with PCB 180] results in increased expression of PSRC1 mRNA (PMID 25510870)
- [2,4,4'-trichlorobiphenyl co-treated with 2,5,2',5'-tetrachlorobiphenyl co-treated with 2,4,5,2',5'-pentachlorobiphenyl co-treated with 2,2',3',4,4',5-hexachlorobiphenyl co-treated with 2,4,5,2',4',5'-hexachlorobiphenyl co-treated with PCB 180] results in decreased expression of PTBP3 mRNA (PMID 25510870)
- [2,4,4'-trichlorobiphenyl co-treated with 2,5,2',5'-tetrachlorobiphenyl co-treated with 2,4,5,2',5'-pentachlorobiphenyl co-treated with 2,2',3',4,4',5-hexachlorobiphenyl co-treated with 2,4,5,2',4',5'-hexachlorobiphenyl co-treated with PCB 180] results in increased expression of PTCH2 mRNA (PMID 25510870)
- [2,4,4'-trichlorobiphenyl co-treated with 2,5,2',5'-tetrachlorobiphenyl co-treated with 2,4,5,2',5'-pentachlorobiphenyl co-treated with 2,2',3',4,4',5-hexachlorobiphenyl co-treated with 2,4,5,2',4',5'-hexachlorobiphenyl co-treated with PCB 180] results in decreased expression of PTGER3 mRNA (PMID 25510870)
- [2,4,5,2',4',5'-hexachlorobiphenyl co-treated with PCB 180] inhibits the reaction [Lipopolysaccharides results in increased expression of PTGS2 protein] (PMID 26141388)
- [2,4,5,2',5'-pentachlorobiphenyl co-treated with 2,4,5,2',4',5'-hexachlorobiphenyl co-treated with PCB 180] inhibits the reaction [Lipopolysaccharides results in increased expression of PTGS2 protein] (PMID 26141388)
- [2,4,5,2',5'-pentachlorobiphenyl co-treated with PCB 180] inhibits the reaction [Lipopolysaccharides results in increased expression of PTGS2 protein] (PMID 26141388)
- [2,4,4'-trichlorobiphenyl co-treated with 2,5,2',5'-tetrachlorobiphenyl co-treated with 2,4,5,2',5'-pentachlorobiphenyl co-treated with 2,2',3',4,4',5-hexachlorobiphenyl co-treated with 2,4,5,2',4',5'-hexachlorobiphenyl co-treated with PCB 180] results in decreased expression of PTK2B mRNA (PMID 25510870)
- [2,4,5,2',4',5'-hexachlorobiphenyl co-treated with PCB 180] results in increased expression of PTPN1 protein (PMID 24978599)
- [2,4,5,2',5'-pentachlorobiphenyl co-treated with 2,4,5,2',4',5'-hexachlorobiphenyl co-treated with PCB 180] results in increased expression of PTPN1 protein (PMID 24978599)
- [2,4,4'-trichlorobiphenyl co-treated with 2,5,2',5'-tetrachlorobiphenyl co-treated with 2,4,5,2',5'-pentachlorobiphenyl co-treated with 2,2',3',4,4',5-hexachlorobiphenyl co-treated with 2,4,5,2',4',5'-hexachlorobiphenyl co-treated with PCB 180] results in decreased expression of PTPN3 mRNA (PMID 25510870)
- [2,4,4'-trichlorobiphenyl co-treated with 2,5,2',5'-tetrachlorobiphenyl co-treated with 2,4,5,2',5'-pentachlorobiphenyl co-treated with 2,2',3',4,4',5-hexachlorobiphenyl co-treated with 2,4,5,2',4',5'-hexachlorobiphenyl co-treated with PCB 180] results in decreased expression of PTPN4 mRNA (PMID 25510870)
- [2,4,4'-trichlorobiphenyl co-treated with 2,5,2',5'-tetrachlorobiphenyl co-treated with 2,4,5,2',5'-pentachlorobiphenyl co-treated with 2,2',3',4,4',5-hexachlorobiphenyl co-treated with 2,4,5,2',4',5'-hexachlorobiphenyl co-treated with PCB 180] results in decreased expression of PTPRJ mRNA (PMID 25510870)
